Ghrelin receptor
Homo sapiens, CORUM

The ghrelin receptor (GRLN-R), formally known as the growth hormone secretagogue receptor type 1a (GHS-R1a), is a constitutively active G protein-coupled receptor (GPCR) , originally identified by its role in mediating growth hormone secretagogue (GHS)-induced release of growth hormone from the pituitary. The human GRLN-R consists of 366 amino acids with seven transmembrane domains and has a truncated splice variant GHS-R1b consisting of 289 amino acids. GHS-R1b has only five predicted transmembrane regions and fails to bind GHSs. GRLN-R can form homodimers and GRLN-R/GHS-R1b heterodimers, but ghrelin-induced conformational changes were only detected in the GRLN-R homodimers (PMID: 17229547). GHSR is alternatively spliced, the splice variant in this complex is variant 1a.

Synonyms: GHSR1a homodimer
Functions: G protein-coupled receptor signaling pathway; hormone-mediated signaling pathway; growth hormone secretion
Drugs: Pralmorelin (GHRP 2, growth hormone-releasing peptide 2) is an orally active, synthetic growth hormone-releasing peptide. It mimics the actions of ghrelin, a 28 amino acid octanoyl peptide that regulates the release of growth hormone (GH), and may play an important role in bone and muscle growth, food intake and possibly improve recovery from injury (PMID: 15230633). Cancer anorexia-cachexia syndrome is a multifactorial condition characterized by significant weight loss due to muscle loss. It is associated with functional impairment, changes in body composition and nutritional disorders. Ghrelin receptors are involved in the release of growth hormone (GH) in the pituitary gland and increase appetite via the hypothalamus. The secretion of GH from the pituitary gland stimulates the liver to secrete insulin-like growth factor 1 (IGF-1), which promotes muscle protein synthesis. Anamorelin is a ghrelin receptor agonist used to treat cancer cachexia. It promotes GH secretion via ghrelin receptor activation and increases appetite, resulting in increased muscle mass and weight (PMID: 35274629).
Cell line: HEK 293 cells
Purification: bioluminescence resonance energy transfer; coimmunoprecipitation
Reference: PMID 17229547

Subunits (1):
- GHSR (growth hormone secretagogue receptor): Growth hormone secretagogue receptor type 1; 2 copies
